Organism: Escherichia coli O8 (strain IAI1)

Sub-pathway: 5-aminolevulinate from L-glutamyl-tRNA(Glu)
Step 1 of 2: Glutamyl-tRNA reductase, gene hemA (ECIAI1_1231), UniProt B7LXC5, EC 1.2.1.70
  (S)-4-amino-5-oxopentanoate + tRNA(Glu) + NADP(+) = L-glutamyl-tRNA(Glu) + NADPH + H(+) [RHEA:12344]
  Function: Catalyzes the NADPH-dependent reduction of glutamyl-tRNA(Glu) to glutamate 1-semialdehyde (GSA).
  Evidence for the pathway: by sequence model
Step 2 of 2: Glutamate-1-semialdehyde 2,1-aminomutase, gene hemL (ECIAI1_0152), UniProt B7M195, EC 5.4.3.8
  (S)-4-amino-5-oxopentanoate = 5-aminolevulinate [RHEA:14265]
  Cofactors: pyridoxal 5'-phosphate
  Location: Cytoplasm
  Evidence for the pathway: by sequence model

Sub-pathway: coproporphyrinogen-III from 5-aminolevulinate
Step 2 of 4: Porphobilinogen deaminase, gene hemC (ECIAI1_3991), UniProt B7M603, EC 2.5.1.61
  4 porphobilinogen + H2O = hydroxymethylbilane + 4 NH4(+) [RHEA:13185]
  Cofactors: dipyrromethane
  Function: Tetrapolymerization of the monopyrrole PBG into the hydroxymethylbilane pre-uroporphyrinogen in several discrete steps.
  Evidence for the pathway: by sequence model
Step 4 of 4: Uroporphyrinogen decarboxylase, gene hemE (ECIAI1_4212), UniProt B7M7Q6, EC 4.1.1.37
  uroporphyrinogen III + 4 H(+) = coproporphyrinogen III + 4 CO2 [RHEA:19865]
  Location: Cytoplasm
  Function: Catalyzes the decarboxylation of four acetate groups of uroporphyrinogen-III to yield coproporphyrinogen-III.
  Evidence for the pathway: by sequence model

Sub-pathway: protoporphyrinogen-IX from coproporphyrinogen-III (O2 route)
Step 1 of 1: Oxygen-dependent coproporphyrinogen-III oxidase, gene hemF (ECIAI1_2493), UniProt B7M6U5, EC 1.3.3.3
  coproporphyrinogen III + O2 + 2 H(+) = protoporphyrinogen IX + 2 CO2 + 2 H2O [RHEA:18257]
  Cofactors: Mn(2+)
  Location: Cytoplasm
  Function: Involved in the heme biosynthesis. Catalyzes the aerobic oxidative decarboxylation of propionate groups of rings A and B of coproporphyrinogen-III to yield the vinyl groups in protoporphyrinogen-IX.
  Evidence for the pathway: by sequence model

Pathway: protoporphyrin-IX biosynthesis (porphyrin-containing compound metabolism) in Escherichia coli O8 (strain IAI1).
